Organism: Homo sapiens

Regulation collected from pathway and interaction resources:
- AKT3 (RAC-gamma serine/threonine-protein kinase) activates [this gene product] [PhosphoSite, SIGNOR, iPTMnet; PMID 25595898]
- Signalling regulators without a cited paper, each inhibits [this gene product]: EPHB2, MAPK1 [KEGG]
- CTNNB1 (Catenin beta-1) induces transcription of [this gene product] [TFactS; PMID 15592430, 17283120]
- E2F4 (Transcription factor E2F4) regulates transcription of [this gene product] [HTRIdb; PMID 17531812]
- MYC (Myc proto-oncogene protein) induces transcription of [this gene product] [Pavlidis2021; PMID 26266831]
- PRDM4 (PR domain zinc finger protein 4) induces transcription of [this gene product] [GOA; PMID 23918801]
- SIRT1 (NAD-dependent protein deacetylase sirtuin-1) represses transcription of [this gene product] [TRRUST; PMID 20631301]
- Phosphorylation at Ser719 by AKT3 [PhosphoSite, SIGNOR; PMID 25595898]
- Binding partners, no direction known: NANOGP1 [KEGG]; NANOGP8 [KEGG]; [this gene product] [HINT, HPRD; PMID 12005433]; TOLLIP [SPIKE; PMID 20936779]

Intercellular roles and location: intracellular

Target: TBX3
Identifier: O15119
Protein name: T-box transcription factor TBX3